Curated chemical-gene interactions, Comparative Toxicogenomics Database
Organism: Xenopus laevis

Interactions in context:
- the compound inhibits the reaction [Triiodothyronine results in increased expression of THRB mRNA] (PMID 16179385)

Compound: Dicofol (MeSH D004010)
